BAD (BCL2-associated agonist of cell death)
Signalling relations curated in SPIKE. Organism: Homo sapiens.

- Member of: BH3 fam (family)
- Upstream: MCL1 activates (+) BAD by physical interaction [Sundararajan 2001, PMID 11571294]
- Upstream: Caspases, effector activates (+) BAD by proteolytic processing. regulation of murine protein [Condorelli 2001, PMID 11287608]
- Upstream: PPP1CA activates (+) BAD by dephosphorylation [Ayll?n 2000, PMID 10811615]
- Upstream: PRKCI inhibits (-) BAD by phosphorylation [Jin 2005, PMID 15705582]
- Upstream: RPS6KA3 inhibits (-) BAD by phosphorylation [Bertolotto 2000, PMID 10976111] [Bonni 1999, PMID 10558990] [She 2002, PMID 11983683]
- Upstream: PPP3 activates (+) BAD by dephosphorylation [Pinton 2008, PMID 18955969]
- Upstream: MCL1 inhibits (-) BAD by physical interaction [Leo 1999, PMID 10579309]
- Upstream: PKA (PRKA) inhibits (-) BAD by phosphorylation [Virdee 2000, PMID 10996800]
- Upstream: PRKACA inhibits (-) BAD by phosphorylation [Harada 1999, PMID 10230394]
- Upstream: Akt inhibits (-) BAD by phosphorylation [Fan 2008, PMID 18948619]
- Upstream: RPS6KA1 inhibits (-) BAD by phosphorylation [Junttila 2008, PMID 18039929]
- Upstream: 14-3-3 inhibits (-) BAD by physical interaction [Cha 2010, PMID 20460517] [Cory S 2002, PMID 12209154]
- Upstream: RPS6KA2 inhibits (-) BAD by phosphorylation [Danial 2008, PMID 19641507]
- Upstream: PIM1 inhibits (-) BAD by phosphorylation [Macdonald 2006, PMID 16403219]
- Upstream: PAK5 inhibits (-) BAD by phosphorylation [Cotteret 2003, PMID 12897128]
- Upstream: GZMB activates (+) BAD by proteolytic processing [Condorelli 2001, PMID 11287608]
- Upstream: RPS6KB1 inhibits (-) BAD by phosphorylation [Danial 2008, PMID 19641507]
- Upstream: CDK1 activates (+) BAD by phosphorylation. In cerebellar granule neurons [Konishi 2002, PMID 12049737]
- Upstream: AKT1 inhibits (-) BAD by phosphorylation [del Peso 1997, PMID 9381178] [Datta 1997, PMID 9346240] [Hennessy 2005, PMID 16341064] [Steelman 2004, PMID 14737178]
- Downstream: BAD activates (+) Apoptosis. This protein positively regulates cell apoptosis by forming heterodimers with BCL-xL and BCL-2, and reversing their death repressor activity. Proapoptotic activity of this protein is regulated through its phosphorylation. Protein kinases AKT and MAP kinase, as well as protein phosphatase calcineurin were found to be involved in the regulation of this protein. [Chang 2011, PMID 21744078]
- Downstream: BAD inhibits (-) BCL2L2 by physical interaction [Holmgreen 1999, PMID 10381646]
- Downstream: BAD inhibits (-) BCL2L1 by physical interaction [Cheng 2001, PMID 11583631] [Chattopadhyay 2001, PMID 11494146] [Yang 1995, PMID 7834748] [Bae 2001, PMID 11483855]
- Downstream: BAD inhibits (-) BCL2 by physical interaction [Bae 2001, PMID 11483855] [Huang 1998, PMID 9463381] [Yang 1995, PMID 7834748] [Cheng 2001, PMID 11583631]
- Downstream: BAD activates (+) CYCS by indirect [Jin 2005, PMID 15725726]
- Downstream: BAD activates (+) GCK by physical interaction [Danial 2008, PMID 19641507]
- Interacts with: PPP1CA (Y2H) [PMID 17145710, 17274640]; GRB2 [PMID 17474147]; SFN (IP) [PMID 16189514]; GCK [PMID 19641507]; YWHAB (IP) [PMID 16189514]; YWHAE (IP) [PMID 16189514]; YWHAG (Y2H) [PMID 20936779]; YWHAZ (Y2H) [PMID 20936779]; BNIP3L (Y2H) [PMID 9973195, 17145710]; BCL2L2 (Y2H) [PMID 15694340, 17145710]; BCL2L1 (IP) [PMID 8929531, 9305851, 16189514]; BCL2A1 (IP) [PMID 16189514]; BCL2 (Y2H) [PMID 17145710]; YWHAQ (IP) [PMID 8929531, 16713569]; PIM2 (IP) [PMID 16713569]; AKT1 [PMID 9651683]; BCL2L11 (IP) [PMID 19427863]; EWSR1 (IP) [PMID 16189514, 16713569]; S100A10 (IP) [PMID 16189514]